L-histidine biosynthesis in Candida albicans (strain SC5314 / ATCC MYA-2876) (Yeast)

Class: Amino-acid biosynthesis

Sub-pathway: L-histidine from 5-phospho-alpha-D-ribose 1-diphosphate
Step 1 of 9: ATP phosphoribosyltransferase, gene HIS1 (CAALFM_C505320CA), UniProt P46586, EC 2.4.2.17
  1-(5-phospho-beta-D-ribosyl)-ATP + diphosphate = 5-phospho-alpha-D-ribose 1-diphosphate + ATP [RHEA:18473] PMID:7489899
  Location: Cytoplasm
